Complex: SNARE complex (Stx1a, Snap25, Cplx2, Vamp2)
Species: Mus musculus
Database: CORUM
Description: SNARE (N-ethylmaleimide-sensitive factor attachment protein receptor) complexes are responsible for membrane fusion in the secretory pathway.
Synonyms: Complexin II complex
Functions: receptor regulator activity; vesicle fusion; synaptic vesicle transport; synaptic vesicle exocytosis; receptor binding
Cell line: brain
Purification: coimmunoprecipitation
Reference: PMID 7553862

Subunits (4):
- Stx1a (syntaxin 1A (brain)): Syntaxin-1A
- Vamp2 (vesicle-associated membrane protein 2): Vesicle-associated membrane protein 2
- Cplx2 (complexin 2): Complexin-2
- Snap25 (synaptosomal-associated protein 25): Synaptosomal-associated protein 25
